Ap3b1 PMID:9931340
Organism: Mus musculus
Type: Gene Ontology causal activity model
Gene products: Ap3b1

Activities:
1. activity of Ap3b1 [mutant phenotype: PMID 9931340]
   is causally upstream of or within pigmentation [mutant phenotype: PMID 9931340]
2. activity of Ap3b1 [mutant phenotype: PMID 9931340]
   is causally upstream of or within platelet dense granule organization [mutant phenotype: PMID 9931340]
3. activity of Ap3b1 [mutant phenotype: PMID 9931340]
   is causally upstream of or within melanosome organization [mutant phenotype: PMID 9931340]
4. activity of Ap3b1 [mutant phenotype: PMID 9931340]
   is causally upstream of or within lysosome organization [mutant phenotype: PMID 9931340]